Possible Homo sapiens genes, matched automatically to the figure's text: MAP1LC3A, PIK3CA, PIK3CB, PIK3CD, PIK3CG, PIK3R3, PIK3R4, PIK3R5, PIK3R6, PIK3R1, PIK3R2, AKT1, AKT2, AKT3, PRKAA1, PRKAA2, PRKAB1, PRKAB2, PRKAG1, PRKAG2, PRKAG3, MTOR, WIPI2

Caption: Schematic diagram of gracillin inducing autophagic death of A549 cells. Gracillin regulates the mTOR signaling pathway in A549 cells to induce autophagy death. Gracillin inhibits p-mTOR by inhibiting p-PI3K and p-Akt and activating p-AMPK. WIPI1 is involved in the downstream regulation of autophagy by mTOR.
Paper: Gracillin Shows Potential Efficacy Against Non-Small Cell Lung Cancer Through Inhibiting the mTOR Pathway. Yamei Li, et al. Front Oncol. 2022;12:851300. PMC8980855, F10
Pathway figure: Gracillin Shows Potential Efficacy Against Non-Small Cell Lung Cancer Through Inhibiting the mTOR Pathway
